Relations of Homo sapiens GCG in Comparative Toxicogenomics Database, through Pathway Commons
This database curates links between chemicals and genes. Its gene-to-gene pairs are inferred by rule, often only because both genes are linked to the same chemical, so the cited papers may not show a direct effect.

GCG catalyses a step that precedes the step catalysed by CGA [PMID 23071612, 25191754]; CGB3 [PMID 19541795, 25191754]; CGB5 [PMID 19541795, 25191754]; CGB8 [PMID 19541795, 25191754]; LHB [PMID 23071612, 25191754].
GCG changes the state of ARRB2 [PMID 25191754]; CARM1 [PMID 20360387, 25191754]; DISC1 [PMID 16293762, 25191754]; ESR1 [PMID 20360387, 25191754]; GLP1R [PMID 25191754]; GRK2 [PMID 25191754]; HRH2 [PMID 25191754]; INHBA [PMID 20074812, 25191754]; PDE4B [PMID 16293762, 25191754]; PRL [PMID 20074812, 25191754]; PTK2 [PMID 12826277, 25191754]; RAP1B [PMID 21693435, 25191754]; TFF1 [PMID 20360387, 25191754].
GCG controls production of 3',5'-cyclic AMP [PMID 25191754].
GCG has its state changed by AGL [PMID 838844, 24700805]; AGT [PMID 838844, 16003179]; AHR [PMID 838844, 8738555]; CNGA2 [PMID 29070885]; DEK [PMID 838844, 28558019]; ESR1 [PMID 838844, 31520823]; FAM66C [PMID 838844, 34418280]; FASN [PMID 838844, 26670611]; FGF21 [PMID 838844, 15902306]; FLG [PMID 838844, 24061166]; G3BP1 [PMID 838844, 35945655]; GNAL [PMID 29070885]; GNAT3 [PMID 11564718, 12540594, 12810581, 14719035, 15619630, 16219666 and 6 more]; GSTM1 [PMID 25463530, 32734539]; GSTT1 [PMID 25463530, 32734539]; HCAR2 [PMID 838844, 20363624]; HNF1B [PMID 838844, 32623698]; IGF1 [PMID 838844, 29330302]; INS [PMID 838844, 3511099, 7956951, 8725009, 8895337, 9589670 and 21 more]; KCND2 [PMID 838844, 34418280]; LPL [PMID 838844, 11786490, 20628023]; MIR23B [PMID 838844, 34418280]; NAT2 [PMID 838844]; NR0B2 [PMID 838844, 22062806]; NR1I2 [PMID 838844, 24204015, 26616219].
GCG has its state changed by NUPR1 [PMID 838844, 16822955]; OR1A1 [PMID 29070885]; OR1G1 [PMID 29070885]; PEBP1 [PMID 838844, 26670611]; PKM [PMID 838844, 22574221]; PLTP [PMID 838844]; PON1 [PMID 25463530]; PON2 [PMID 838844, 16185677]; PPARA [PMID 838844, 20404010]; PPARG [PMID 838844, 26670611, 32623698]; RBP4 [PMID 838844, 31228551]; RETN [PMID 838844, 14671216]; RNASEL [PMID 838844, 24651439]; SGK2 [PMID 838844, 24204015]; SLC2A1 [PMID 838844, 21265952, 23615963]; SLC5A1 [PMID 838844, 23927891]; TNF [PMID 838844, 7956951, 20943792]; UCP1 [PMID 838844, 26670611]; YWHAZ [PMID 838844, 35945655].
GCG is affected by 9-(tetrahydrofuryl)adenine [PMID 29070885]; CGP 52608 [PMID 28238834]; Glucose [PMID 838844]; SB 203580 [PMID 23611362]; Sodium oleate [PMID 19837920]; aflatoxin B1 [PMID 27153756]; all-trans-retinoic acid [PMID 16473924]; benzo[a]pyrene [PMID 27901495]; bicalutamide [PMID 15638997]; chitosan [PMID 23611362]; citronellal [PMID 29070885]; clofibrate [PMID 1143089]; dexloxiglumide [PMID 19837920]; diazoxide [PMID 23200776]; gatifloxacin [PMID 23200776]; geraniol [PMID 29070885]; metoclopramide [PMID 20829521]; orlistat [PMID 12915676, 18647814, 19837920]; pesticide [PMID 25463530]; valproic acid [PMID 29154799].
GCG is in a complex with GLP1R; RORA.